Possible Homo sapiens genes, matched automatically to the figure's text: MTOR, PDK1, RAC1, TBC1D1, PPARG, NDUFB6, NRF1

Caption: Mechanisms of exercise-stimulated glucose uptake in skeletal muscle. Upon acute endurance-type exercise, muscular contraction increases AMP and AMP-activated protein kinase (AMPK), calcium release from endoplasmic reticulum and Ca2+/calmodulin-dependent protein kinase II (CAMKII) as well as mitogen-activated protein kinase (MAPK). This will accelerate translocation of GLUT4 and thereby facilitate insulin-independent glucose transport. Post-exercise effects involve activation of peroxisome-proliferator activated receptor-γ coactivator 1α (PGC1α), which by stimulating expression of nuclear respiratory factors (NRF1, NRF2) will increase ATP synthesis and, later, mitochondrial biogenesis. In addition, exercising improves insulin-dependent glucose transport and phosphorylation by hexokinase II (HKII), which includes more distal components of insulin signalling such as phosphoinositide-dependent kinase 1 (PDK1), TBC1 domain family, members 1 and 4 (TBC1D1/4), Rac1 and protein kinase C (PKC) isoforms. The effects of training on mitochondrial function and glucose metabolism may be modulated by variants in genes such as PPARG or NDUFB6. While the cellular mechanisms of acute resistance-type exercise are less clear, chronic resistance training activates the mammalian target of rapamycin (mTOR)/serine kinase 6 (S6K) pathway, ultimately leading to protein synthesis and increased muscle mass. TCA, tricarboxylic acid
Paper: Exercise in type 2 diabetes: to resist or to endure?. M. Roden. Diabetologia. 2012 May;55(5):1235-1239. PMC3328674, F1
Pathway figure: Exercise-stimulated glucose uptake in skeletal muscle
